A compound

Properties
- Formula: C15H20O4
- Exact mass: 264.1362
- Mol weight: 264.32

Classification
- Lipids > PR  Prenol lipids > PR01 Isoprenoids > PR0103 C15 isoprenoids (sesquiterpenes) > PR010305 Cyclofarnesane sesquiterpenoids

Name of this compound: (-)-Abscisic acid
KEGG compound C11060
Also called: (-)-ABA

Comment
- (-) enantiomer of Abscisic acid

Cross-references
- PubChem: 13242
- ChEBI: 28937
- LIPIDMAPS: LMPR0103050008
- PDB-CCD: A9S[PDBj]
- NIKKAJI: J231.877F
